3,5,7,9,11,13,15,17,19-nonaoxohenicosanoate (cpd31580) in ModelSEED biochemistry

formula C21H23O11, charge -1, mass 451.406; SMILES CCC(=O)CC(=O)CC(=O)CC(=O)CC(=O)CC(=O)CC(=O)CC(=O)CC(=O)CC(=O)[O-]; InChIKey PURNWHCCRVOHRA-UHFFFAOYSA-M

MetaCyc CPD-18167

Formed in:
- H2O + 8 H+ + 9 Malonyl-CoA + Propanoyl-ACP <=> 9 CoA + 9 CO2 + ACP + 3,5,7,9,11,13,15,17,19-nonaoxohenicosanoate (rxn41260)
Consumed in:
- 3 NADPH + O2 + 4 H+ + 3,5,7,9,11,13,15,17,19-nonaoxohenicosanoate => 5 H2O + 3 NADP + CO2 + homo-UWM6 (rxn43118)